EC 3.6.3.8: Ca2+-transporting ATPase (BRENDA)
Reaction: ATP + H2O + Ca2+[side 1] = ADP + phosphate + Ca2+[side 2]
Class: Hydrolases > Acting on acid anhydrides > Acting on acid anhydrides to catalyse transmembrane movement of substances
Synonyms: ACA, ACA2, ACA8, adenosinetriphosphatase, AfPMR1, ATP-consuming plasma membrane calcium pump, ATP-dependent Ca(2+) pump PMR1, ATP-dependent Ca2+ pump PMR1, ATP-dependent calcium ATPase, ATP6, ATPase 2C1, auto-inhibited Ca2+-ATPase, autoinhibited Ca2+-ATPase, Ca(2+)-transporting ATPase, Ca-ATPase, Ca2+ -ATPase, Ca2+ ATPase, Ca2+ ATPase of sarcoplasmic reticulum, Ca2+ pump, Ca2+ pumping ATPase, Ca2+ transport ATPase, Ca2+ transport ATPase of sarco-endoplasmic reticulum, Ca2+,Mn2+-ATPase, Ca2+-ATPase, Ca2+-ATPase 6, Ca2+-ATPase 8, Ca2+-ATPase, isoform 10, Ca2+-ATPase, isoform 11, Ca2+-ATPase, isoform 12, Ca2+-ATPase, isoform 13, Ca2+-dependent ATPase, Ca2+-Mg2+-ATPase, Ca2+-pumping ATPase, Ca2+/Mn2+ ATPase pump, Ca2+/Mn2+-ATPase 1, Ca2+/Mn2+-ATPase 2, calcium and manganese transporting ATPase, calcium pump, calcium-dependent ATPase, Calcium-transporting ATPase sarcoplasmic reticulum type, fast twitch skeletal muscle isoform, Calcium-transporting ATPase sarcoplasmic reticulum type, slow twitch skeletal muscle isoform, calcium-transporting ATPase type 2C member 1, CePMR-1, ChkSERCA3, Cod1 protein, Cod1p, EC 3.6.1.3, eCA, ECA1, ECA2, ECA3, ECA4, endomembrane Ca2+-ATPase, Endoplasmic reticulum class 1/2 Ca(2+) ATPase, endosomal Ca2+/Mn2+ pump, ER-type Ca2+-ATPase, Golgi Ca2+-ATPase, HUSSY-28, LCA, LCA1, More, P-type Ca2+-ATPase, P-type Ca2+/Mn2+ ATPase, P-type Ca2+/Mn2+-ATPase, P-type calcium ATPase, P2A Ca2+ pump, P2A Ca2+-ATPase, P2B Ca2+ pump, P2B Ca2+-ATPase, PCA1, PCMA4b, phosphatase, adenosine tri, plasma membrane Ca-ATPase, plasma membrane Ca2+, plasma membrane Ca2+ ATPase, plasma membrane Ca2+ pump 4xb, plasma membrane Ca2+-ATPase, plasma membrane Ca2+-ATPase 4, plasma membrane Ca2+-ATPase 4xb, plasma membrane Ca2+-ATPase isoform 4, plasma membrane Ca2+-ATPase isoform ACA8, plasma membrane Ca2+-ATPase-4, plasma membrane Ca2+-pump, plasma membrane calcium ATPase, plasma membrane calcium ATPase 2 calcium pump, plasma membrane calcium pump, plasma-membrane Ca2+-ATPase, plasmalemmal Ca2+-ATPase, PM Ca2+-ATPase, PMCA, PMCA pump, PMCA1, PMCA2, PMCA3, PMCA4, PMCA4a, PMCA4b, PMR1, PMR1-like calcium ATPase, Pmr1p, sarco(endo)plasmic reticulum ATPase, sarco(endo)plasmic reticulum Ca2+ ATPase, sarco(endo)plasmic reticulum Ca2+-ATPase, sarco(endo)plasmic reticulum Ca2+-ATPase 2b, sarco(endo)plasmic reticulum calcium ATPase, sarco-endoplasmic reticulum Ca2+ ATPase, sarco-endoplasmic reticulum Ca2+-ATPase, sarco/endoplasmic reticulum Ca2+ ATPase 3, sarco/endoplasmic reticulum Ca2+-ATPase, sarco/endoplasmic reticulum calcium ATPase, sarcoendoplasmic reticulum Ca2+-ATPase, sarcoendoplasmic reticulum Ca2+-ATPase isoform 1a, sarcoendoplasmic reticulum calcium ATPase, sarcolemmal Ca2+-ATPase, sarcoplasmic reticulum ATPase, sarcoplasmic reticulum Ca(2+)-ATPase, sarcoplasmic reticulum Ca-ATPase, sarcoplasmic reticulum Ca2+ ATPase, sarcoplasmic reticulum Ca2+ ATPase 1, sarcoplasmic reticulum Ca2+-ATPase, sarcoplasmic reticulum Ca2+-ATPase 1, sarcoplasmic reticulum Ca2+-pump ATPase, sarcoplasmic reticulum calcium ATPase, sarcoplasmic reticulum calcium pump, sarcoplasmic reticulum calcium-dependent adenosine triphosphatase, sarcoplasmic-endoplasmic reticulum Ca2+-ATPase, sarcoplasmic/endoplasmic reticulum Ca2+-ATPase, sarcoplasmic/endoplasmic reticulum calcium ATPase, secretory pathway Ca-ATPase, Secretory pathway Ca2+ transporting ATPase, secretory pathway Ca2+-ATPase, secretory pathway Ca2+-ATPase 1, secretory pathway Ca2+/Mn2+-ATPase, SERCA, SERCA 1, SERCA 2, SERCA 3, SERCA pump, SERCA-1, SERCA-like calcium ATPase, SERCA1, SERCA1a, SERCA1b, SERCA2, SERCA2a, SERCA2b, SERCA3, SERCA3a, SERCA3b, SERCA3c, SERCA3d, SERCA3f, SPCA, SPCA1, SPCA2, Spf1, SR Ca-ATPase, SR Ca2+-ATPase, Vacuolar Ca2+-ATPase